Rtcb (MGI:MGI:106379)
GO-CAM causal activity model. Organism: Mus musculus.

Annotated activities:
- Rtcb acts causally upstream of or within in utero embryonic development [mutant phenotype: PMID 20510672]
- Rtcb acts causally upstream of or within placenta development (results in development of embryo) [mutant phenotype: PMID 20510672]
Other statements:
- Rtcb (located in cytoplasm (part of blastoderm cell)) [direct assay: PMID 20510672]